Curated chemical-gene interactions, Comparative Toxicogenomics Database
Organism: Rattus norvegicus

Interactions in context:
- ABCC2 protein results in increased transport of the compound (PMID 17724374)

Compound: 4-((methylnitrosoamino)-1-(3-pyridyl)but-1-yl)beta-omega-glucosiduronic acid (MeSH C099564)
